Lipoprotein biosynthesis (diacylglyceryl transfer) in Yersinia pestis bv. Antiqua (strain Antiqua)

Class: Protein modification

Member: Phosphatidylglycerol--prolipoprotein diacylglyceryl transferase, gene lgt (YPA_0484), UniProt Q1CAS0, EC 2.5.1.145
  L-cysteinyl-[prolipoprotein] + a 1,2-diacyl-sn-glycero-3-phospho-(1'-sn-glycerol) = an S-1,2-diacyl-sn-glyceryl-L-cysteinyl-[prolipoprotein] + sn-glycerol 1-phosphate + H(+) [RHEA:56712]
  Location: Cell inner membrane; Multi-pass membrane protein
  Evidence for the pathway: by sequence model
